MNXR154587: Uptake of allopurinol by the enterocytes

Reaction: PMF [side 1] + allopurinol [side 1] = PMF [side 2] + allopurinol [side 2]
Mass and charge balanced. Transport between compartments.
Compounds:
- PMF (MNXM01; mnx:PMF), H, charge 1, SMILES [H+]
- allopurinol (MNXM726418; chebi:40279), C5H4N4O, charge 0, SMILES OC1=NC=NC2=C1C=NN2

The same reaction in each source database:
- BiGG ALLOP2tu (Uptake of allopurinol by the enterocytes): H+ [cytosol] + Allopurinol [cytosol] = H+ [extracellular] + Allopurinol [extracellular]
- VMH ALLOP2tu: h [extracellular] + allopurinol [extracellular] => h [cytosol] + allopurinol [cytosol]
